Wdr47 (MGI:MGI:2139593)
Organism: Mus musculus
Type: Gene Ontology causal activity model

Annotated activities:
- Wdr47 acts causally upstream of or within corpus callosum development [mutant phenotype: PMID 29078390]
- Wdr47 acts causally upstream of or within anterior commissure morphogenesis [mutant phenotype: PMID 29078390]
- Wdr47 acts causally upstream of or within brain development [mutant phenotype: PMID 29078390]
- Wdr47 acts causally upstream of or within cerebral cortex development (occurs in cortical plate) [mutant phenotype: PMID 29078390]
- Wdr47 acts causally upstream of or within neuronal stem cell population maintenance (occurs in brain) [mutant phenotype: PMID 29078390]
- Wdr47 acts causally upstream of or within cerebral cortex radial glia-guided migration (occurs in pyramidal neuron) [mutant phenotype: PMID 29078390]
- Wdr47 acts causally upstream of or within neuron projection development [mutant phenotype: PMID 29078390]
- Wdr47 acts causally upstream of or within negative regulation of microtubule depolymerization [RNAi, mutant phenotype: PMID 29078390]
- Wdr47 acts causally upstream of or within locomotory behavior [mutant phenotype: PMID 29078390]
- Wdr47 acts causally upstream of or within motor behavior [mutant phenotype: PMID 29078390]
- Wdr47 acts causally upstream of or within autophagy [RNAi: PMID 29078390]
- Wdr47 has protein-containing complex binding; input microtubule associated complex [sequence orthology: PMID 22523538]
Other statements:
- Wdr47 (located in axon (part of neuron)) [direct assay: PMID 22523538]
- Wdr47 (located in cell body (part of neuron)) [direct assay: PMID 22523538]
- Wdr47 (located in cytoplasm (part of neuron)) [direct assay: PMID 29078390]
- Wdr47 (located in dendrite (part of neuron)) [direct assay: PMID 22523538]
- Wdr47 (located in growth cone (part of neuron)) [direct assay: PMID 29078390]
- Wdr47 (located in microtubule (part of neuron)) [direct assay: PMID 22523538]
- Wdr47 (located in neuron projection (part of brain)) [direct assay: PMID 22523538]
- Wdr47 (located in neuron projection (part of dorsal root ganglion)) [direct assay: PMID 22523538]
- Wdr47 (located in neuron projection (part of neuron)) [direct assay: PMID 29078390]
- Wdr47 (located in neuron projection (part of spinal cord)) [direct assay: PMID 22523538]